Organism: Oryctolagus cuniculus
Source: CORUM 5.0

Subunits:
1. TRPC1
2. TRPV4

Complex: TRPC1-TRPV4 complex